Receptor: Ramp1
Organism: Rattus norvegicus
Protein name: Receptor activity-modifying protein 1

Ligands in cell-cell communication lists:
- Adm (Pro-adrenomedullin): listed by ConnectomeDB2025; inferred from the human pair; PMID 30139742
- Adm2 (Protein ADM2): listed by ConnectomeDB2025; inferred from the human pair; PMID 30139742
- Calca (Calcitonin gene-related peptide 1): listed by ConnectomeDB2025; PMID 11023820, 12234182, 12565884, 14722252, 15692146, 16531504, 18599553, 26125036, 30139742, 9620797
- Calcb (Calcitonin gene-related peptide 2): listed by ConnectomeDB2025; PMID 15692146, 18599553, 27784654, 9620797
- Iapp (Islet amyloid polypeptide): listed by ConnectomeDB2025; inferred from the human pair; PMID 10385705